Curated chemical-gene interactions, Comparative Toxicogenomics Database
Organism: Rattus norvegicus

Effects on cell and tissue processes:
- [oxyphylla A affects canonical glycolysis] which results in increased abundance of the compound, in PC12 Cells (PMID 39233265)
- [ammonium 2,3,3,3-tetrafluoro-2-(heptafluoropropoxy)-propanoate affects carboxylic acid metabolic process] which results in increased abundance of the compound, in Liver (PMID 38583503)
- [[Polychlorinated Biphenyls results in increased abundance of [Polychlorinated Biphenyls co-treated with Chlorodiphenyl (54% Chlorine)]] which affects carboxylic acid metabolic process] which results in decreased abundance of the compound, in Plasma (PMID 34994547)

Compound: Phosphoenolpyruvate (MeSH D010728)
